PpGpp biosynthesis in Escherichia fergusonii (strain ATCC 35469 / DSM 13698 / CCUG 18766 / IAM 14443 / JCM 21226 / LMG 7866 / NBRC 102419 / NCTC 12128 / CDC 0568-73)

Class: Purine metabolism

Sub-pathway: ppGpp from GTP
Step 2 of 2: Guanosine-5'-triphosphate,3'-diphosphate pyrophosphatase, gene gppA (EFER_3725), UniProt B7LU76, EC 3.6.1.40
  guanosine 3'-diphosphate 5'-triphosphate + H2O = guanosine 3',5'-bis(diphosphate) + phosphate + H(+) [RHEA:13073]
  Evidence for the pathway: by sequence model
